icatibant
Rattus norvegicus, Comparative Toxicogenomics Database, MeSH C065679

Icatibant results in decreased activity of:
- Kng1 (PMID 1334751)

Interactions in context:
- [icatibant co-treated with Captopril] inhibits the reaction [bisphenol A results in increased expression of AGT protein] (PMID 38027817)
- icatibant binds to and results in decreased activity of BDKRB2 protein (PMID 10666510, 12727271)
- [icatibant binds to and results in decreased activity of BDKRB2 protein] which results in decreased susceptibility to Chondroitin Sulfates (PMID 21436127)
- [icatibant binds to and results in decreased activity of BDKRB2 protein] which results in decreased susceptibility to Streptozocin (PMID 17989505)
- [icatibant binds to and results in decreased activity of BDKRB2 protein] which results in decreased susceptibility to Vincristine (PMID 17989505)
- icatibant inhibits the reaction [[KNG1 protein alternative form binds to and results in increased activity of BDKRB2 protein] which results in increased abundance of Inositol Phosphates] (PMID 17347322)
- [icatibant results in decreased activity of BDKRB2 protein] inhibits the reaction [Valsartan results in increased abundance of Cyclic GMP] (PMID 16982965)
- [icatibant results in decreased activity of BDKRB2 protein] which results in decreased susceptibility to benazepril (PMID 16982965)
- [icatibant results in decreased activity of BDKRB2 protein] which results in decreased susceptibility to Valsartan (PMID 16982965)
- icatibant inhibits the reaction [KLK1 protein inhibits the reaction [Gentamicins results in increased expression of ICAM1 protein]] (PMID 16401625)
- [icatibant co-treated with Captopril] inhibits the reaction [bisphenol A results in increased expression of IL6 protein] (PMID 38027817)
- icatibant inhibits the reaction [KLK1 protein inhibits the reaction [Gentamicins results in increased expression of TGFB1 protein]] (PMID 16401625)
- icatibant inhibits the reaction [KLK1 protein inhibits the reaction [Gentamicins results in increased phosphorylation of MAPK8 protein]] (PMID 16401625)
- icatibant inhibits the reaction [KLK1 protein results in increased abundance of Nitric Oxide] (PMID 16401625)
- [icatibant co-treated with Captopril] inhibits the reaction [bisphenol A results in increased expression of KNG1 protein] (PMID 38027817)
- icatibant inhibits the reaction [KNG1 protein inhibits the reaction [Potassium Chloride results in increased secretion of TAC1 protein]] (PMID 16696851)
- icatibant inhibits the reaction [KNG1 results in increased expression of PTGS2 mRNA] (PMID 15750287)
- icatibant inhibits the reaction [KNG1 results in increased secretion of TAC1 protein] (PMID 22198006)
- [icatibant co-treated with Captopril] inhibits the reaction [bisphenol A results in increased expression of TGFB1 protein] (PMID 38027817)
- [icatibant co-treated with Captopril] inhibits the reaction [bisphenol A results in increased expression of TNF protein] (PMID 38027817)

Effects on cell and tissue processes:
- icatibant inhibits the reaction [KLK1 inhibits the reaction [Gentamicins results in increased apoptotic process]], in Kidney (PMID 18227104)
- [icatibant co-treated with Captopril] inhibits the reaction [bisphenol A results in increased collagen fibril organization], in Lung (PMID 38027817)
- [icatibant co-treated with Captopril] inhibits the reaction [[bisphenol A results in increased detection of oxidative stress] which results in increased abundance of Malondialdehyde], in Lung (PMID 38027817)
- [icatibant co-treated with Captopril] inhibits the reaction [bisphenol A results in increased leukocyte migration involved in inflammatory response], in Lung (PMID 38027817)
- icatibant inhibits the reaction [Losartan results in decreased regulation of blood pressure], in Cardiovascular System (PMID 16331106)
- [icatibant co-treated with Captopril] inhibits the reaction [bisphenol A results in decreased superoxide dismutase activity], in Lung (PMID 38027817)
